Type: synthetic organic

Targets:
1. Carboxypeptidase B1 (tissue) [CPB1] (inhibitor, inhibition; pKi 7.6; human; PMID 19954973)
2. Carboxypeptidase B2 (plasma) [CPB2] (inhibitor, inhibition; pKi 8.5; human; PMID 19954973)

Ligand: compound 4 [PMID: 19954973]